# EWSR1-ATF1 fusion
KEGG variant 466v1, Homo sapiens
Type: 
Gene: ATF1  cyclic AMP-dependent transcription factor ATF-1 isoform c

[Variations]
* translocation t(12;22)(q13;q12); COSF: 218 222 220

[Networks]
* Transcription (cancer) (nt06240)

[Diseases]
* Clear cell sarcoma of soft tissue (H00052)

[References]
* Helman LJ and Meltzer P. Mechanisms of sarcoma development. Nat Rev Cancer 3:685-94 (2003) doi:10.1038/nrc1168
* Thway K. Pathology of soft tissue sarcomas. Clin Oncol (R Coll Radiol) 21:695-705 (2009) doi:10.1016/j.clon.2009.07.016
